Regulon: RL3595 regulon
Organism: Rhizobium leguminosarum bv. viciae 3841
Source: RegPrecise 3
Regulator type: Transcription factor
Regulation mode: repressor
Size: 3 genes in 2 operons
Method: comparative genomics reconstruction; positions are relative to the first gene's start codon
Biological process: Sugar utilization
Regulator family: LacI
Regulator locus tag: RL3595
Regulog: RL3595 - Rhizobiales

Regulated operons:
- PF00701-PF00083. Site: TAGTGGGAACGTTCCCGTAA at -74 (score 6.7). Genes: PF00701 (RL3594): Dihydrodipicolinate synthase-like protein; PF00083 (RL3593): Putative sugar phosphate permease, MFS superfamily.
- RL3595. Site: TTACGGGAACGTTCCCACTA at -107 (score 6.7). Genes: RL3595: Putative regulator of PF00701, LacI family.
